snai1b (ZFIN:ZDB-GENE-980526-514)
GO-CAM causal activity model. Organism: Danio rerio.

Annotated activities:
- snai1b acts causally upstream of or within mesodermal cell migration [PMID 17965052]
- snai1b acts causally upstream of or within posterior lateral line neuromast primordium migration [PMID 29945870]
- snai1b acts causally upstream of or within cardioblast migration to the midline involved in heart field formation [PMID 24667151]
- snai1b acts causally upstream of or within negative regulation of cell-cell adhesion [PMID 17965052]
- snai1b acts causally upstream of or within cell migration involved in gastrulation [PMID 17965052]
- snai1b acts causally upstream of or within heart development [PMID 24667151]
- snai1b acts causally upstream of or within cardiac muscle progenitor cell migration to the midline involved in heart field formation [PMID 24667151]